Oncogenic Signaling Disruptor, NDRG1: Molecular and Cellular Mechanisms of Activity
The Oncogenic Signaling Disruptor, NDRG1: Molecular and Cellular Mechanisms of Activity. Jason Chekmarev, et al. Cells. 2021 Sep;10(9):2382. PMC8465210, F2

Canonical and alternative NF-κB pathways. As part of the canonical NF-κB pathway, the IκB kinase (IKK) complex is activated by phosphorylation. The IKK complex then phosphorylates the inhibitor of NF-κBα (IκBα), leading to its degradation by the proteasome. This event allows the NF-κB (RelA/c-Rel-p50) dimer to translocate to the nucleus. The alternative pathway is initiated when the IKKα homodimer is activated by phosphorylation, which phosphorylates the p100 bound to RelB. This phosphorylation leads to p100 being degraded by the proteasome to form the RelB-p52 dimer. This NF-κB (RelB-p52) dimer then translocates to the nucleus. Both RelA/c-Rel-p50 and RelB-p52 dimers act as transcription factors to up-regulate the expression of the downstream oncogenic effectors (e.g., c-myc and cyclin D1) that promote cell growth, survival, angiogenesis and metastasis.

Possible Homo sapiens genes, matched automatically to the figure's text: CHUK, IKBKB, IKBKG, IKBKE, TBK1, RELA, CD40, ARHGEF7, ASCC1, H3P40, CUX1, NFKB2, OAS3, PMEL, SART3, TPX2, SND1, ASCC2, RELB, PSMA1, PSMA2, PSMA3, PSMA4, PSMA5, PSMA6, PSMA7, PSMA8, PSMB1, PSMB10, PSMB2, PSMB3, PSMB4, PSMB5, PSMB6, PSMB7, PSMB8, PSMB9, PSMC1, PSMC2, PSMC3, PSMC4, PSMC5, PSMC6, PSMD1, PSMD10, PSMD11, PSMD12, PSMD13, PSMD14, PSMD2, PSMD3, PSMD4, PSMD5, PSMD6, PSMD7, PSMD8, PSMD9, PSME1, PSME2, PSME3, PSMF1, SEM1, USP5, FKBP4, GTF2H4, PMPCB, PSIP1, H3P42, SOD1
